Relations of Homo sapiens MIR218-1 in Comparative Toxicogenomics Database, through Pathway Commons
This database curates links between chemicals and genes. Its gene-to-gene pairs are inferred by rule, often only because both genes are linked to the same chemical, so the cited papers may not show a direct effect.

MIR218-1 is affected by acrolein [PMID 24812010]; sodium arsenite [PMID 34032870, 35314868].
MIR218-1 is in a complex with EZH2.